Relations of Homo sapiens LINC02520 in Comparative Toxicogenomics Database, through Pathway Commons

LINC02520 is affected by aflatoxin B1 [PMID 30157460]; benzo[a]pyrene [PMID 30157460].